A compound

Properties
- Formula: C20H16O5
- Exact mass: 336.0998
- Mol weight: 336.34

Classification
- Lipids > PK  Polyketides > PK12 Flavonoids > PK1209 Coumestan flavonoids
- Phytochemical compounds > Flavonoids > Isoflavonoids > Coumestanes

Name of this compound: Sojagol
KEGG compound C10529

Cross-references
- CAS: 18979-00-5
- PubChem: 12712
- LIPIDMAPS: LMPK12090012
- KNApSAcK: C00002572
- NIKKAJI: J103.714E
